Category: clathrin-coated pit
Organism: Homo sapiens
Source: Ramilowski location, location

Members (21):
- AP1S1, AP1S2, AP1S3, APP, ARRB1, DAB2, EPS15, FCHO1, FCHO2, FNBP1, ITSN1, LDLR, MYO6, OCRL, PICALM, RAB35, REPS1, SGIP1, SH3BP4, TNK2, VLDLR